SynGO synapse annotation of Rnf220
GO-CAM causal activity model. Organism: Mus musculus.
Rationale: Figure 2: RNF220 is present in synaptosomal, but not PSD, biochemical fractions prepared from hippocampal tissue. RNF220-knockout significantly affected relative abundance levels of GluA1 and 2 (GRIA1, GRIA2). Figure 3: RNF220 regulates excitatory synaptic transmission and plasticity. "We next examined the regulation of synaptic plasticity by RNF220 by inducing LTP (long-term potentiation) of the CA1 pyramidal neurons from RNF220 cKO mice and control littermates. It was shown that the potentiation of AMPAR-mediated EPSCs was significantly impaired in RNF220 depletion neurons (RNF220 KO, 239.69 ± 22.94% baseline; control, 442.02 ± 51.04% baseline; Fig. 3D). Together, all these data indicate that RNF220 regulates postsynaptic AMPAR expression to affect excitatory synaptic transmission and plasticity." Figure 4: RNF220 directly ubiquitinates AMPARs to regulate excitatory synaptic activity. Figure 5: "Together, these results indicate that RNF220 is an E3 ubiquitin ligase for AMPARs to control protein stability and regulate excitatory synaptic transmission." Figure 6: RNF220 regulation of synaptic activity involves ubiquitination of both GluA1 and GluA2 receptors. Figure 7: "Together, these results indicate that the ubiquitination regulatory mechanism by RNF220 is also involved in neuronal surface expression of AMPARs.". Experimental description: Results, Figure 2 legend; "Western blot analyses of the expression levels of indicated synaptic proteins in the total lysates and synaptosomal and PSD fractions from hippocampus of Emx1-Cre;RNF220fl/fl mice (n = 4)" antibody: anti-RNF220 (1:200; Sigma-Aldrich, catalog no. HPA027578)
Gene products: Rnf220

Annotated activities:
1. activity of Rnf220 [PMID 36179027]
   occurs in: postsynapse (part of glutamatergic synapse (part of hippocampal formation)) [PMID 36179027]